phosphate acquisition I

Organism: Mus musculus
Source: MouseCyc (gene list; steps from MetaCyc)

Reactions in order:
1. a phosphate monoester + H2O => an alcohol + phosphate (EC 3.1.3.2; ACID-PHOSPHATASE-RXN)

Genes (7): Acp2, Acp6, Acp3, Acp5, Acp1, Pxylp1, Acp7

Identifier: PWY-6348
Pathway class: Phosphorus Compound Metabolism
Expected taxonomic range: Eukaryota; Bacteria
References: PMID 12473124, 11890682, 12021284, 19168668, 11024303, 10510276, 20545876, 1882180, 19376213, 18713395, 16244908, 15375722

Summary (from the reference record of this pathway):
General Background

Plant growth and development requires macro and micronutrients, some of which are available only from external sources like the soil in which they grow. Phosphorous is one such essential macronutrient, it is usually absorbed and utilized by the plants in the form of phosphate (also known as inorganic phosphate, or Pi) [PMID 18713395]. Many soils are deficient in phosphate, leading to phosphate starvation for plants growing in them. Plants develop several strategies to overcome phosphate limitation, including morphological, biochemical and physiological responses to enhance the acquisition of this vital macronutrient. These combined responses enhance the chances of plants to survive the prospects of phosphate starvation. Due to continous leaching, ancient soils are known to become limited in the availability of phosphate.

Once absorbed, the phosphate is utilized inside the cells at optimum cellular concentration for the various developmental and biochemical processes. Phosphate acquisition is a complicated process and has various modified routes. The phosphate homeostasis is maintained by acquisition, limited consumption and effective recycling, when the supply and demand is not equitable. The molecular basis for these strategies is being studied in a number of species [PMID 19168668]. The Gulf Ryegrass is an ideal model plant as it hyperaccumulates phosphate utilizing multiple acquisition and mobilization systems under varying phosphate regimes [PMID 1882180]. In some plants the chief enzymes that partcipate in the transport and recycling of phosphate are developmentally regulated [PMID 12021284].

About This Pathway

The Purple Acid Phosphatases (PAP's) are said to play a role in phosphate salvaging when cells are depleted or starved of phosphate and under oxidative stress. Thus PAP's are crucial for the cellular metabolism and energy transduction processes. PAP's have also been isolated from mammalian and fungal sources, although the physiological function of these enzymes has yet to be established [PMID 10510276]. Genes encoding such enzymes are also present in some bacteria, including cyanobacteria, but their role is not clear. It has been suggested that they prevent damage caused by generated by invaded host cells (mycobacteria) or by the light-harvesting complex (cyanobacteria) [PMID 11024303]. However, the enzyme of Burkholderia cenocepacia J2315 is induced by lack of phosphate and excreted from the cell, suggesting it may be involved in phosphate acquisition [PMID 19376213].

The PAP enzymes may exist in two forms: the inactive purple form, where the redox-active iron is in the ferric state, and the active pink form, where the iron is reduced to the ferrous state.The PAP's are expressed in a tissue specific manner and often exist as isozymes [PMID 16244908, 15375722]. The isozymes exhibit variation in molecular structure, substrate specficity and localization.

Some PAP's, such as alkaline peroxidase / purple acid phosphatase from Solanum lycopersicum, are multifunctional enzymes that have both a purple acid phosphatase and an alkaline peroxidase function. These enzymes are hypothesized to function in the production of reactive oxygen species (ROS) [PMID 12473124]. The phosphatase and oxygen radical-generating activities of PAP's are functionally independent, similar to those of mammalian PAP [PMID 11890682].
